MNXR189293: Enoyl Coenzyme A Hydratase

Reaction: trans-2-undecenoyl-CoA + H2O = (3R)-hydroxy-undecanoyl-CoA
Mass and charge balanced.
Compounds:
- trans-2-undecenoyl-CoA (MNXM1101943; chebi:77548), C32H50N7O17P3S, charge -4, SMILES CCCCCCCC/C=C/C(=O)SCCNC(=O)CCNC(=O)[C@H](O)C(C)(C)COP(=O)([O-])OP(=O)([O-])OC[C@H]1O[C@@H](N2C=NC3=C2N=CN=C3N)[C@H](O)[C@@H]1OP(=O)([O-])[O-]
- H2O (WATER; mnx:WATER), H2O, charge 0, SMILES [H]O[H]
- (3R)-hydroxy-undecanoyl-CoA (MNXM1101961; metacycM:CPD-15657), C32H52N7O18P3S, charge -4, SMILES CCCCCCCC[C@@H](O)CC(=O)SCCNC(=O)CCNC(=O)[C@H](O)C(C)(C)COP(=O)([O-])OP(=O)([O-])OC[C@H]1O[C@@H](N2C=NC3=C2N=CN=C3N)[C@H](O)[C@@H]1OP(=O)([O-])[O-]
EC numbers: 4.2.1.119 (enoyl-CoA hydratase 2)

The same reaction in each source database:
- BiGG HMR_3191 (Enoyl Coenzyme A Hydratase): 3-Hydroxyundecanoyl Coenzyme A = H2O H2O + (2E)-Undecenoyl Coenzyme A
- MetaCyc RXN-14778: (3R)-hydroxy-undecanoyl-CoA <= (2E)-undec-2-enoyl-CoA + H2O
- ModelSEED rxn43616: (3R)-hydroxy-undecanoyl-CoA = H2O + (3E)-undec-2-enoyl-CoA
